References for The CD20 Ca2+ Channel (CD20) Family (TC 1.A.37)

Boulay, A.C., B. Saubaméa, S. Cisternino, V. Mignon, A. Mazeraud, L. Jourdren, C. Blugeon, and M. Cohen-Salmon. (2015). The Sarcoglycan complex is expressed in the cerebrovascular system and is specifically regulated by astroglial Cx30 channels. Front Cell Neurosci 9: 9.
Brown, A.A., J. Jensen, Y.S. Nikolova, S. Djurovic, I. Agartz, A. Server, R.E. Ferrell, S.B. Manuck, M. Mattingsdal, I. Melle, A.R. Hariri, A. Frigessi, and O.A. Andreassen. (2012). Genetic variants affecting the neural processing of human facial expressions: evidence using a genome-wide functional imaging approach. Transl Psychiatry 2: e143.
Bubien, J.K., L.J. Zhou, P.D. Bell, R.A. Frizzell, and T.F. Tedder. (1993). Transfection of the CD20 cell surface molecule into ectopic cell types generates a Ca2+ conductance found constitutively in B lymphocytes. J. Cell Biol. 121: 1121-1132.
Cohn, R.D., M. Durbeej, S.A. Moore, R. Coral-Vazquez, S. Prouty, and K.P. Campbell. (2001). Prevention of cardiomyopathy in mouse models lacking the smooth muscle sarcoglycan-sarcospan complex. J Clin Invest 107: R1-7.
Kang, C., R. Rostoker, S. Ben-Shumel, R. Rashed, J.A. Duty, D. Demircioglu, I.M. Antoniou, L. Isakov, Z. Shen-Orr, J.J. Bravo-Cordero, N. Kase, M.P. Cuajungco, T.M. Moran, D. LeRoith, and E.J. Gallagher. (2021). TMEM176B Regulates AKT/mTOR Signaling and Tumor Growth in Triple-Negative Breast Cancer. Cells 10:.
Kanzaki, M., L. Nie, H. Shibata, and I. Kojima. (1997a). Activation of a calcium-permeable cation channel CD20 expressed in Balb/c3T3 cells by insulin-like growth factor-I. J. Biol. Chem. 272: 4964-4969.
Kanzaki, M., M.A. Lindorfer, J.C. Garrison, and I. Kojima. (1997b). Activation of the calcium-permeable cation channel CD20 by alpha subunits of the Gi protein. J. Biol. Chem. 272: 14733-14739.
Li, H., M. Zhang, E. Linghu, F. Zhou, J.G. Herman, L. Hu, and M. Guo. (2018). Epigenetic silencing of TMEM176A activates ERK signaling in human hepatocellular carcinoma. Clin Epigenetics 10: 137.
Liu, W.B., F. Han, X. Jiang, H.Q. Chen, H. Zhao, Y. Liu, Y.H. Li, C. Huang, J. Cao, and J.Y. Liu. (2015). TMEM196 acts as a novel functional tumour suppressor inactivated by DNA methylation and is a potential prognostic biomarker in lung cancer. Oncotarget 6: 21225-21239.
McCourt, J.L., K.M. Stearns-Reider, H. Mamsa, P. Kannan, M.H. Afsharinia, C. Shu, E.M. Gibbs, K.M. Shin, Y.Z. Kurmangaliyev, L.R. Schmitt, K.C. Hansen, and R.H. Crosbie. (2023). Multi-omics analysis of sarcospan overexpression in mdx skeletal muscle reveals compensatory remodeling of cytoskeleton-matrix interactions that promote mechanotransduction pathways. Skelet Muscle 13: 1.
Parolini D., Cassinelli L., Razini P., Sitzia C., Tonna N., Erratico S., Colleoni F., Angeloni V., Maffioli E., Farini A., Maciotta S., Porretti L., Belicchi M., Bianco F., Tedeschi G., Meregalli M. and Torrente Y. (2012). Expression of CD20 reveals a new store-operated calcium entry modulator in skeletal muscle. Int J Biochem Cell Biol. 44(12):2095-105.
Penhallow, R.C., K. Class, H. Sonoda, J.B. Bolen, and R.B. Rowley. (1995). Temporal activation of nontransmembrane protein-tyrosine kinases following mast cell Fc epsilon RI engagement. J. Biol. Chem. 270: 23362-23365.
Rougé, L., N. Chiang, M. Steffek, C. Kugel, T.I. Croll, C. Tam, A. Estevez, C.P. Arthur, C.M. Koth, C. Ciferri, E. Kraft, J. Payandeh, G. Nakamura, J.T. Koerber, and A. Rohou. (2020). Structure of CD20 in complex with the therapeutic monoclonal antibody rituximab. Science 367: 1224-1230.
Segovia, M., S. Russo, M. Jeldres, Y.D. Mahmoud, V. Perez, M. Duhalde, P. Charnet, M. Rousset, S. Victoria, F. Veigas, C. Louvet, B. Vanhove, R.A. Floto, I. Anegon, M.C. Cuturi, M.R. Girotti, G.A. Rabinovich, and M. Hill. (2019). Targeting TMEM176B Enhances Antitumor Immunity and Augments the Efficacy of Immune Checkpoint Blockers by Unleashing Inflammasome Activation. Cancer Cell 35: 767-781.e6.
Segovia, M., S. Russo, M.R. Girotti, G.A. Rabinovich, and M. Hill. (2020). Role of inflammasome activation in tumor immunity triggered by immune checkpoint blockers. Clin Exp Immunol 200: 155-162.
Sun, Y., D. Zhang, G. Sun, Y. Lv, Y. Li, X. Li, Y. Song, J. Li, Z. Fan, and H. Wang. (2018). RNA-sequencing study of peripheral blood mononuclear cells in sporadic Ménière's disease patients: possible contribution of immunologic dysfunction to the development of this disorder. Clin Exp Immunol 192: 33-45.
Tedder, T.F., G. Klejman, S.F. Schlossman, and H. Saito. (1989). Structure of the gene encoding the human B lymphocyte differentiation antigen CD20 (B1). J. Immunol. 142: 2560-2568.
Thévenod, F. and W.K. Lee. (2024). Cadmium transport by mammalian ATP-binding cassette transporters. Biometals 37: 697-719.
Zuccolo, J., J. Bau, S.J. Childs, G.G. Goss, C.W. Sensen, and J.P. Deans. (2010). Phylogenetic analysis of the MS4A and TMEM176 gene families. PLoS One 5: e9369.